Pathway figure: Regulatory mechanisms of BLACAT1 on proliferation, invasion, metastasis, tumor cell cycle control, apoptosis, autophagy, and chemoresistance in multiple human cancers
Paper: Long Non-Coding RNA BLACAT1 in Human Cancers. Tao Ye, et al. Onco Targets Ther. 2020;13:8263-8272. PMC7445530, F1
Text mining of the figure suggests these Homo sapiens genes: BLACAT1, EZH2, CDH1, CTNNB1, VASP, CCR2, ATG7, ABCB1, STAT3, SUZ12, CDH2, MMP9, MMP2

Caption: Overview of the regulatory mechanisms of BLACAT1 on proliferation, invasion, metastasis, tumor cell cycle control, apoptosis, autophagy, and chemoresistance in multiple human cancers. (A) BLACAT1 binds to miR-605-3p to upregulate VASP, and it also promotes EMT by activating Wnt/β-catenin pathway. (B) BLACAT1 regulates ATG7 by competitively binding to miR-17, and ATG7 overexpression leads to autophagy and chemoresistance; BLACAT1 also facilitates chemoresistance by modulating STAT3 phosphorylation; in addition, BLACAT1 regulates cell cycle by sponging miR-144 and promotes EMT by activating Wnt/β-catenin pathway. (C) BLACAT1 competes against miR-485-5p. (D) BLACAT1 activates Wnt/β-catenin pathway, reduces G0/G1 arrest, and upregulates N-cadherin and downregulates E-cadherin. (E) BLACAT1 facilitates the STAT3 phosphorylation, reduces G0/G1 arrest, and increases the expression of MMP2 and MMP9. (F) BLACAT1 physically associates with PRC2 components EZH2 and SUZ12. (G) BLACAT1 represses p15 by binding to PRC2 to regulate cell cycle. (H) BLACAT1 upregulates ABCB1 by competitively binding to miR-361 to promote chemoresistance. (I) BLACAT1 binds to miR-150-5p to regulate CCR2. (J) BLACAT1 regulates EZH2 and represses E-cadherin to facilitate EMT.
